NCS1: pathway-derived functional interactions
Reactome functional interaction network. Organism: Homo sapiens.

- NCS1 is functionally linked, without direction, to [same complex] DRD2, GRK2.